MNXR174866: ATP phosphohydrolase (disaccharide-importing)

Reaction: Gal-alpha(1->3)-[GlcA-beta(1->2)-Man]-alpha(1->3)-Gal (MNXM17978) [side 1] + H(+) (MNXM1) [side 1] + ADP (MNXM40333) [side 1] + phosphate (MNXM9) [side 1] = Gal-alpha(1->3)-[GlcA-beta(1->2)-Man]-alpha(1->3)-Gal (MNXM17978) [side 2] + ATP (MNXM3) [side 1] + H2O (WATER) [side 1]
Mass and charge balanced. Transport between compartments.
EC numbers: 3.6.3.18 (Transferred entry: 7.5.2.2)

The same reaction in each source database:
- ModelSEED rxn18547 (ATP phosphohydrolase (disaccharide-importing); 3.6.3.18-RXN.ce.metaexp.CPD-13740_CPD-13740; oligosaccharide-transporting ATPase): H2O [inside] + ATP [inside] + Gal-1->2-(GlcUA-1->2)-Man-1->3-Gal [outside] = ADP [inside] + Phosphate [inside] + H+ [inside] + Gal-1->2-(GlcUA-1->2)-Man-1->3-Gal [inside]
